Reaction: 3-Hydroxyglutaryl-ACP methyl ester (MNXM1091787) = Enoylglutaryl-[acyl-carrier protein] methyl ester (MNXM727020) + H2O (WATER)
Not balanced or not checked.

The same reaction in each source database:
- BiGG: Enoylglutaryl-[acyl-carrier protein] methyl ester + H2O H2O = 3-Hydroxyglutaryl-ACP methyl ester

Names: 3-Hydroxyglutaryl-ACP methyl ester hydro-lyase

Source identifiers: BiGG HGLACPHL
MetaNetX MNXR158167
